Reaction: 1,2-Diacyl-sn-glycerol (1-hexadecanoyl,2-(9Z)-octadecenoyl, 16:0/18:1(9Z)) + (11Z)-octadecenoyl-coa = CoA + Triacylglycerol (16:0/18:1(9Z)/18:1(11Z))
Not balanced or not checked.
Compounds:
- 1,2-Diacyl-sn-glycerol (1-hexadecanoyl,2-(9Z)-octadecenoyl, 16:0/18:1(9Z)) (MNXM145574; biggM:12dgr1601819Z)
- (11Z)-octadecenoyl-coa (MNXM728523; biggM:ocdcecoa)
- CoA (MNXM727276; chebi:57287), C21H32N7O16P3S, charge -4, SMILES CC(C)(COP(=O)([O-])OP(=O)([O-])OC[C@H]1O[C@@H](N2C=NC3=C2N=CN=C3N)[C@H](O)[C@@H]1OP(=O)([O-])[O-])[C@@H](O)C(=O)NCCC(=O)NCCS
- Triacylglycerol (16:0/18:1(9Z)/18:1(11Z)) (MNXM728755; biggM:tag1601819Z18111Z)

The same reaction in each source database:
- BiGG: Coenzyme A + Triacylglycerol (16:0/18:1(9Z)/18:1(11Z)) = 1,2-Diacyl-sn-glycerol (1-hexadecanoyl,2-(9Z)-octadecenoyl, 16:0/18:1(9Z)) + (11Z)-octadecenoyl-coa

Names: Acyl-CoA: diacylglycerol acyltransferase (18:1(11Z))

Source identifiers: BiGG ACOADAGAT1601819Z18111Z
MetaNetX MNXR138001
